# HSD7, hydroxysteroid dehydrogenase 7 (Arabidopsis thaliana)

Lipid-related gene in the LIPID MAPS Proteome Database (LMP009642). Gene ID 835140. UniProt Q9LUF2.

Synonyms: AtHSD7; HSD7; hydroxysteroid dehydrogenase 7
Alternate names: hydroxysteroid dehydrogenase 7
EC Number: 1.1.1.-
Similarity: Belongs to the short-chain dehydrogenases/reductases (SDR) family. {ECO:0000305}.
Subcellular Location: Membrane {ECO:0000305}; Single-pass type II membrane protein {ECO:0000305}.
Reactome pathways: Glucocorticoid biosynthesis; Metabolism; Metabolism of lipids and lipoproteins; Metabolism of steroid hormones and vitamin D
GO function: oxidoreductase activity (IEA)
GO process: steroid biosynthetic process (IEA)
GO component: integral component of membrane (IEA)
Domains: Glucose/ribitol dehydrogenase; NAD(P)-binding domain; Short-chain dehydrogenase/reductase SDR; Short-chain dehydrogenase/reductase, conserved site